The Imipenum resistance-associated porin, CarO (CarO) Family (TC 1.B.63)

Transporter Classification Database family. Class 1: Channels/Pores; subclass 1.B: β-Barrel Porins. 6 transport systems.

1.B.63.1.1  The CarO porin is slightly cation-selective and can be mutated to give rise to imipenem-resistance (Zhu et al. 2019). It is of 243 aas (Siroy et al. 2005) and plays a role in cabapenum resistance (Fonseca et al. 2013) as well as MDR (Yang et al. 2015). It has been implicated in the uptake of ornithine as well as carbapenem antibiotics. Zahn et al. 2015 reported crystal structures of three isoforms of CarO. The structures show a monomeric eight-stranded barrel lacking an open channel. CarO has a substantial extracellular domain resembling a glove that contains all the divergent residues between the different isoforms. A6XB80 is another isoform with 77% identity to the one listed here in TCDB. Overexpression of carO is associated with carbapenem resistance (AlQumaizi et al. 2022).
Example: CarO of Acinetobacter baumannii [Proteobacteria]
Substrates: cation, imipenem, 2-(Biaryl)carbapenems
Protein: C0L0K3 - CarO - Acinetobacter baumannii
Structures: 4fuv

1.B.63.1.2  CarO homologue of 310 aas
Example: CarO homologue of Oscillatoria acuminata [Cyanobacteria]
Substrates: cation, imipenem
Protein: K9TJX8 - Uncharacterized protein - Oscillatoria acuminata PCC 6304 - 1 TMS

1.B.63.1.3  CarO homologue of 275 aas
Example: CarO homologue of Acidobacterium capsulatum [Acidobacteria]
Substrates: cation, imipenem
Protein: C1F3P0 - Putative uncharacterized protein - Acidobacterium capsulatum (strain ATCC 51196 / DSM 11244 / JCM 7670) - 1 TMS

1.B.63.1.4  CarO homologue of 223 aas
Example: CarO homolgoue of Hirschia baltica [Proteobacteria]
Substrates: cation, imipenem
Protein: C6XN03 - Outer membrane protein domain-containing protein - Hirschia baltica (strain ATCC 49814 / DSM 5838 / IFAM 1418) - 1 TMS

1.B.63.1.5  CarO homolgue of 233 aas
Example: CarO homologue of Sprosoma linguale [Bacteroidetes]
Substrates: cation, imipenem
Protein: D2QNK6 - Uncharacterized protein - Spirosoma linguale (strain ATCC 33905 / DSM 74 / LMG 10896) - 1 TMS

1.B.63.1.6  CarO homologue of 273 aas.
Example: CarO homologue of Porphyromonas gingivalis [Bacteroidetes]
Substrates: cation, imipenem
Protein: B2RL31 - Putative uncharacterized protein - Porphyromonas gingivalis (strain ATCC 33277 / DSM 20709 / JCM 12257) - 1 TMS